OptFlux repository model iCM925: Valine, leucine and isoleucine degradation
Organism: an organism that the file does not name
6 reactions and 5 genes.

reaction | equation | compartment | EC | gene rule | PMID
3OACPRD | 3hmbcoa + nad <-> 2maacoa + h + nadh | cytoplasm | - | Cbei_1071 | -
ACOAD10 | 2mbcoa + fad -> 2mb2coa + fadh2 | cytoplasm | - | Cbei_0322 | -
ECOAH9 | 3hmbcoa <-> 2mb2coa + h2o | cytoplasm | - | Cbei_2230 or Cbei_2231 | -
ECOAH12: 3-hydroxyacyl-CoA dehydratase (3-hydroxyisobutyryl-CoA) (mitochondria) | 2mp2coa + h2o <-> 3hibutcoa | cytoplasm | 4.2.1.17 | Cbei_2230 or Cbei_2231 | -
HIBD: 3 hydroxyisobutyrate dehydrogenase | 3hmp + nad <-> 2mop + h + nadh | cytoplasm | - | Cbei_0325 | -
HPCOAHL | 3hydroxyCoA <-> 3mb2coa + 2 h + h2o | cytoplasm | - | Cbei_2230 or Cbei_2231 | -